# Efferocytosis
KEGG reference pathway map04148
Class: Cellular Processes > Transport and catabolism

Interactions and regulation
  Key: -> activation, -| inhibition, => induced expression, =| repressed expression, --- binding, -+- dissociation, ..> indirect effect, -/- lost interaction, ... state change.
  CASP3 -> XKR8/XKR9/XKR4_6_7
  CASP3 -| DRS2/ATP11
  XKR8/XKR9/XKR4_6_7 --- BSG
  XKR8/XKR9/XKR4_6_7 ... Phosphatidylserine
  Phosphatidylserine --- MFGE8; GAS6; PROS1; ADGRB1; TIMD4/HAVCR1/HAVCR2; AGER; STAB1/STAB2
  MFGE8 --- ITGAV
  ITGAV --- ITGB3/ITGB5
  ITGB3/ITGB5 --- PTK2
  PTK2 phosphorylates BCAR1
  BCAR1 --- CRK
  CRK -> DOCK1 (binding/association)
  DOCK1 -> RAC1
  RAC1 -> ABCA1
  GAS6 --- MERTK; AXL; TYRO3
  MERTK -> ERK (indirect effect)
  ERK => PTGS2; ATP2A (indirect effect)
  PTGS2 -> Prostaglandin E2 (indirect effect)
  Prostaglandin E2 -> PTGER2/PTGER4
  PTGER2/PTGER4 -> CREB1 (indirect effect)
  CREB1 => TGFB1
  ATP2A -| CAMK2 (indirect effect)
  CAMK2 phosphorylates P38
  P38 phosphorylates MAPKAPK2
  MAPKAPK2 ... ALOX5 (phosphorylation)
  AXL --- ELMO1
  ELMO1 --- DOCK1
  TYRO3 --- ELMO1
  PROS1 --- MERTK; TYRO3
  ADGRB1 --- ELMO1
  TIMD4/HAVCR1/HAVCR2 -> RAC1
  AGER --- RAC1
  STAB1/STAB2 --- GULP1
  GULP1 -> RAC1
  DRS2/ATP11 --- TMEM30
  DRS2/ATP11 ... Phosphatidylserine
  ATP --- P2RY2/P2RY6/P2RY12
  UTP --- P2RY2/P2RY6/P2RY12
  Sphingosine 1-phosphate --- S1PR1
  S1PR1 -> NFATC2 group (NFATC2, NFATC1, NFATC3, NFATC4)
  NFATC2 group => HIF1A/ARNT
  HIF1A/ARNT => EPO
  EPO --- EPOR
  EPOR -> JAK2
  JAK2 phosphorylates ERK
  ERK -> CEBPB
  CEBPB => NR1C3
  NR1C3 --- RXRA
  NR1C3 => MERTK; GAS6; MFGE8; CD36
  CX3CL1 --- CX3CR1
  CX3CR1 => MERTK (indirect effect)
  THBS1 --- CD36
  CD36 -> MAP2K1/MAP2K2 (indirect effect)
  MAP2K1/MAP2K2 phosphorylates ERK
  ANO6 group (ANO6, ANO3, ANO4, ANO5, ANO7, ANO9) ... Phosphatidylserine
  CALR --- LRP1; C1QA/C1QB/C1QG
  C1QA/C1QB/C1QG --- LRP1; SCARF1
  LRP1 --- GULP1
  SCARF1 --- GULP1
  CD47 --- SIRPA_B1_G
  SIRPA_B1_G -> PTPN6; PTPN11; SIGLEC10; PECAM1
  SIGLEC10 -> PTPN6; PTPN11
  PECAM1 -> PTPN6
  CD24 --- SIGLEC10
  PECAM1 --- PECAM1
  ADAM17/ADAM10/ADAM9 -| MERTK
  MEGF10_11 --- C1QA/C1QB/C1QG; GULP1
  RAB5A/RAB5B/RAB5C --- VPS3 group (VPS3, VPS8, VPS11, VPS16, VPS18, VPS33A)
  NAD+ -> SIRT1
  SIRT1 -> PBX1
  PBX1 => IL10
  L-Methionine -> S-Adenosyl-L-methionine
  S-Adenosyl-L-methionine -> DNMT3
  DNMT3 -| DUSP2S (indirect effect)
  DUSP2S -| ERK
  PQLC2 ... L-Arginine
  VPS11 group (VPS11, VPS16, VPS18, VPS33A, VPS39, VPS41) --- RAB7A/RAB7B
  LIPA -> NR1H3/NR1H2; NR1C2/NR1C3
  NR1H3/NR1H2 => ALOX15; ABCA1; TGFB1
  LYPLA3 -> NR1C2/NR1C3

Orthologs on the map
  ubiquinol-cytochrome c reductase iron-sulfur subunit (UQCRFS1, RIP1, K00411) [EC 7.1.1.8]: human UQCRFS1; budding yeast RIP1
  arachidonate 15-lipoxygenase (ALOX15, K00460) [EC 1.13.11.33]: human ALOX15
  arachidonate 5-lipoxygenase (ALOX5, K00461) [EC 1.13.11.34]: human ALOX5
  lysosomal acid lipase/cholesteryl ester hydrolase (LIPA, K01052) [EC 3.1.1.13]: human LIPA; budding yeast TGL1
  caspase 1 (CASP1, K01370) [EC 3.4.22.36]: human CASP1
  arginase (rocF, arg, K01476) [EC 3.5.3.1]: human ARG1, ARG2; budding yeast CAR1
  ornithine decarboxylase (ODC1, speC, K01581) [EC 4.1.1.17]: human ODC1; budding yeast SPE1; E. coli speF, speC
  caspase 3 (CASP3, K02187) [EC 3.4.22.56]: human CASP3
  pannexin 1 (PANX1, K03443): human PANX1
  protein S (PROS1, K03908): human PROS1
  complement C1q subcomponent subunit A (C1QA, K03986): human C1QA
  complement C1q subcomponent subunit B (C1QB, K03987): human C1QB
  complement C1q subcomponent subunit C (C1QG, K03988): human C1QC
  CX3C chemokine receptor 1 (CX3CR1, K04192): human CX3CR1
  prostaglandin E receptor 2 (PTGER2, K04259): human PTGER2
  prostaglandin E receptor 4 (PTGER4, K04261): human PTGER4
  P2Y purinoceptor 2 (P2RY2, K04269): human P2RY2
  P2Y purinoceptor 6 (P2RY6, K04272): human P2RY6
  sphingosine 1-phosphate receptor 1 (S1PR1, EDG1, K04288): human S1PR1
  P2Y purinoceptor 12 (P2RY12, K04298): human P2RY12
  mitogen-activated protein kinase kinase 1 (MAP2K1, MEK1, K04368) [EC 2.7.12.2]: human MAP2K1
  mitogen-activated protein kinase kinase 2 (MAP2K2, MEK2, K04369) [EC 2.7.12.2]: human MAP2K2
  mitogen-activated protein kinase 1/3 (ERK, MAPK1_3, K04371) [EC 2.7.11.24]: human MAPK1, MAPK3; budding yeast FUS3, KSS1
  Ras-related C3 botulinum toxin substrate 1 (RAC1, K04392): human RAC1
  caspase 7 (CASP7, K04397) [EC 3.4.22.60]: human CASP7
  C-crk adapter molecule crk (CRK, CRKII, K04438): human CRK, CRKL
  p38 MAP kinase (P38, K04441) [EC 2.7.11.24]: human MAPK14, MAPK11, MAPK13, MAPK12; budding yeast HOG1
  mitogen-activated protein kinase-activated protein kinase 2 (MAPKAPK2, K04443) [EC 2.7.11.1]: human MAPKAPK2
  nuclear factor of activated T-cells, cytoplasmic 1 (NFATC1, NFAT2, K04446): human NFAT5, NFATC1, NFATC2, NFATC3, NFATC4
  Janus kinase 2 (JAK2, K04447) [EC 2.7.10.2]: human JAK2
  dual specificity protein phosphatase (DUSP2S, MKP, K04459) [EC 3.1.3.16, 3.1.3.48]: human DUSP14, DUSP10, DUSP1, DUSP2, DUSP3, DUSP4, DUSP5, DUSP6, DUSP7, DUSP8, DUSP9, DUSP22, DUSP16; budding yeast PPS1
  peroxisome proliferator-activated receptor delta (NR1C2, PPARD, K04504): human PPARD
  calcium/calmodulin-dependent protein kinase (CaM kinase) II (CAMK2, K04515) [EC 2.7.11.17]: human CAMK2A, CAMK2B, CAMK2D, CAMK2G
  low-density lipoprotein receptor-related protein 1 (alpha-2-macroglobulin receptor) (LRP1, CD91, K04550): human LRP1
  adhesion G protein-coupled receptor B1 (ADGRB1, BAI1, K04596): human ADGRB1
  sphingosine kinase (SPHK, K04718) [EC 2.7.1.91]: human SPHK2, SPHK1; budding yeast LCB5, LCB4
  erythropoietin receptor (EPOR, K05079): human EPOR
  AXL receptor tyrosine kinase (AXL, UFO, K05115) [EC 2.7.10.1]: human AXL
  TYRO3 protein tyrosine kinase 3 (TYRO3, RSE, K05116) [EC 2.7.10.1]: human TYRO3
  c-mer proto-oncogene tyrosine kinase (MERTK, MER, K05117) [EC 2.7.10.1]: human MERTK
  erythropoietin (EPO, K05437): human EPO
  interleukin 10 (IL10, CSIF, K05443): human IL10
  growth arrest-specific 6 (GAS6, K05464): human GAS6
  C-X3-C motif chemokine 1 (CX3CL1, NTT, K05508): human CX3CL1
  ATP-binding cassette, subfamily A (ABC1), member 1 (ABCA1, K05641): human ABCA1
  tyrosine-protein phosphatase non-receptor type 6 (PTPN6, SHP1, K05697) [EC 3.1.3.48]: human PTPN6
  focal adhesion kinase 1 (PTK2, FAK, K05725) [EC 2.7.10.2]: human PTK2
  breast cancer anti-estrogen resistance 1 (BCAR1, CAS, K05726): human BCAR1
  P-type Ca2+ transporter type 2A (ATP2A, K05853) [EC 7.2.2.10]: human ATP2A1, ATP2A2, ATP2A3
  cyclic AMP-responsive element-binding protein 1 (CREB1, K05870): human CREB1
  disintegrin and metalloproteinase domain-containing protein 17 (ADAM17, TACE, K06059) [EC 3.4.24.86]: human ADAM17
  lysophospholipase III (LYPLA3, K06129) [EC 3.1.1.5]: human PLA2G15
  CD36 antigen (CD36, K06259): human CD36
  CD47 antigen (Rh-related antigen, integrin-associated signal transducer) (CD47, K06266): human CD47
  CD24 antigen (CD24, K06469): human CD24
  platelet/endothelial cell adhesion molecule (PECAM1, CD31, K06471): human PECAM1
  integrin alpha V (ITGAV, CD51, K06487): human ITGAV
  integrin beta 3 (ITGB3, CD61, K06493): human ITGB3
  basigin (BSG, CD147, K06535): human BSG
  signal-regulatory protein alpha/beta1/gamma (SIRPA_B1_G, CD172, K06551): human SIRPB1, SIRPA, SIRPG
  integrin beta 5 (ITGB5, K06588): human ITGB5
  disintegrin and metalloproteinase domain-containing protein 10 (ADAM10, CD156c, K06704) [EC 3.4.24.81]: human ADAM10
  sialic acid binding Ig-like lectin 10 (SIGLEC10, K06749): human SIGLEC10
  disintegrin and metalloproteinase domain-containing protein 9 (ADAM9, K06834) [EC 3.4.24.-]: human ADAM9
  tyrosine-protein phosphatase non-receptor type 11 (PTPN11, SHP2, K07293) [EC 3.1.3.48]: human PTPN11
  MFS transporter, SP family, solute carrier family 2 (facilitated glucose transporter), member 1 (SLC2A1, GLUT1, K07299): human SLC2A1
  Ras-related protein Rab-14 (RAB14, K07881): human RAB14
  Ras-related protein Rab-5A (RAB5A, K07887): human RAB5A
  Ras-related protein Rab-5B (RAB5B, K07888): human RAB5B; budding yeast YPT52
  Ras-related protein Rab-5C (RAB5C, K07889): human RAB5C
  Ras-related protein Rab-7A (RAB7A, YPT7, K07897) [EC 3.6.5.2]: human RAB7A; budding yeast YPT7
  Ras-related protein Rab-7B (RAB7B, K07898): human RAB7B
  Ras-related protein Rab-17 (RAB17, K07909): human RAB17
  calreticulin (CALR, K08057): human CALR
  MFS transporter, MCT family, solute carrier family 16 (monocarboxylic acid transporters), member 1 (SLC16A1, K08179): human SLC16A1
  hypoxia-inducible factor 1 alpha (HIF1A, K08268): human HIF1A
  G protein-coupled receptor 132 (GPR132, G2A, K08426): human GPR132
  retinoid X receptor alpha (RXRA, NR2B1, K08524): human RXRA
  peroxisome proliferator-activated receptor gamma (NR1C3, PPARG, K08530): human PPARG
  liver X receptor beta (NR1H2, LXRB, K08535): human NR1H2
  liver X receptor alpha (NR1H3, LXRA, K08536): human NR1H3
  carnitine O-palmitoyltransferase 1, liver isoform (CPT1A, K08765) [EC 2.3.1.21]: human CPT1C, CPT1A, CPT1B
  aryl hydrocarbon receptor nuclear translocator (ARNT, K09097): human ARNT
  pre-B-cell leukemia transcription factor 1 (PBX1, K09355): human PBX1
  CCAAT/enhancer binding protein (C/EBP), beta (CEBPB, K10048): human CEBPB
  cholesterol 25-hydroxylase (CH25H, K10223) [EC 1.14.99.38]: human CH25H
  NAD-dependent protein deacetylase sirtuin 1 (SIRT1, SIR2L1, K11411) [EC 2.3.1.286]: human SIRT1
  prostaglandin-endoperoxide synthase 2 (PTGS2, COX2, K11987) [EC 1.14.99.1]: human PTGS2
  engulfment and cell motility protein 1 (ELMO1, CED12, K12366): human ELMO1
  serum/glucocorticoid-regulated kinase 1 (SGK1, K13302) [EC 2.7.11.1]: human SGK1
  transforming growth factor beta-1 (TGFB1, K13375): human TGFB1
  dedicator of cytokinesis protein 1 (DOCK1, K13708): human DOCK1
  phospholipid-transporting ATPase (DRS2, ATP8A, K14802) [EC 7.6.2.1]: human ATP8A1, ATP8A2; budding yeast DRS2
  calcium-independent phospholipase A2 (PLA2G6, IPLA2, K16343) [EC 3.1.1.4]: human PLA2G6
  thrombospondin 1 (THBS1, K16857): human THBS1
  lactadherin (MFGE8, K17253): human MFGE8
  nuclear factor of activated T-cells, cytoplasmic 2 (NFATC2, NFAT1, K17332): human NFATC2
  nuclear factor of activated T-cells, cytoplasmic 3 (NFATC3, NFAT4, K17333): human NFATC3
  nuclear factor of activated T-cells, cytoplasmic 4 (NFATC4, NFAT3, K17334): human NFATC4
  DNA (cytosine-5)-methyltransferase 3 (DNMT3, K17398) [EC 2.1.1.37]: human DNMT3A
  stabilin-2 (STAB2, HARE, K19013): human STAB2
  stabilin-1 (STAB1, K19020): human STAB1
  anoctamin-5 (ANO5, GDD1, K19480): human ANO5
  anoctamin-3 (ANO3, TMEM16C, K19498): human ANO3
  anoctamin-4 (ANO4, TMEM16D, K19499): human ANO4
  anoctamin-6 (ANO6, TMEM16F, K19500): human ANO6
  anoctamin-7 (ANO7, NGEP, K19501): human ANO7
  anoctamin-9 (ANO9, TMEM16J, K19503): human ANO9
  carnitine O-palmitoyltransferase 1, muscle isoform (CPT1B, K19523) [EC 2.3.1.21]: human CPT1B
  carnitine O-palmitoyltransferase 1, brain isoform (CPT1C, K19524) [EC 2.3.1.21]: human CPT1C
  receptor for advanced glycosylation end products (AGER, RAGE, K19722): human AGER
  vacuolar protein sorting-associated protein 3 (VPS3, TGFBRAP1, K20177): human TGFBRAP1; budding yeast VPS3
  vacuolar protein sorting-associated protein 8 (VPS8, K20178): human VPS8; budding yeast VPS8
  vacuolar protein sorting-associated protein 11 (VPS11, PEP5, K20179): human VPS11; budding yeast PEP5
  vacuolar protein sorting-associated protein 16 (VPS16, K20180): human VPS16; budding yeast VPS16
  vacuolar protein sorting-associated protein 18 (VPS18, PEP3, K20181): human VPS18; budding yeast PEP3
  vacuolar protein sorting-associated protein 33A (VPS33A, K20182): human VPS33A; budding yeast VPS33
  Vam6/Vps39-like protein vacuolar protein sorting-associated protein 39 (VPS39, VAM6, K20183): human VPS39; budding yeast VAM6
  vacuolar protein sorting-associated protein 41 (VPS41, K20184): human VPS41; budding yeast VPS41
  hepatitis A virus cellular receptor 1 (HAVCR1, CD365, K20413): human HAVCR1
  hepatitis A virus cellular receptor 2 (HAVCR2, CD366, K20414): human HAVCR2
  PTB domain-containing engulfment adapter protein 1 (GULP1, CED6, K23285): human GULP1
  solute carrier family 66 (lysosomal lysine-arginine transporter), member 1 (PQLC2, SLC66A1, K23678): human SLC66A1; budding yeast RTC2, YPQ2, YPQ1
  multiple epidermal growth factor-like domains protein 10/11 (MEGF10_11, K24068): human MEGF11, MEGF10
  scavenger receptor class F member 1 (SCARF1, K24318): human SCARF1
  XK-related protein 4/6/7 (XKR4_6_7, K26811): human XKR4, XKR6, XKR7
  XK-related protein 8 (XKR8, K26813): human XKR8
  XK-related protein 9 (XKR9, K26814): human XKR9
  phospholipid-transporting ATPase (ATP11, K26934) [EC 7.6.2.1]: human ATP11B, ATP11A, ATP11C
  cell cycle control protein 50 (TMEM30, CDC50, K26935): human CDC50B, CDC50A; budding yeast CDC50, LEM3
  T-cell immunoglobulin and mucin domain-containing protein 4 (TIMD4, TIM4, K26936): human TIMD4

Compounds
  ATP (C00002)
  NAD+ (C00003)
  S-Adenosyl-L-methionine (C00019)
  D-Glucose (C00031)
  L-Arginine (C00062)
  L-Methionine (C00073)
  UTP (C00075)
  L-Ornithine (C00077)
  Putrescine (C00134)
  Fatty acid (C00162)
  (S)-Lactate (C00186)
  Cholesterol (C00187)
  Prostaglandin E2 (C00584)
  Cholesterol ester (C02530)
  Phosphatidylserine (C02737)
  1-Acyl-sn-glycero-3-phosphocholine (C04230)
  Sphingosine 1-phosphate (C06124)
  Lipoxin A4 (C06314)
  25-Hydroxycholesterol (C15519)
  Cholest-5-ene-3beta,26-diol (C15610)
  Resolvin D1 (C18178)

Network elements (human)
  Find-me signal (nucleotide) (N01747)
  Find-me signal (LPC) (N01748)
  Find-me signal (CX3CL1) (N01749)
  Find-me signal (S1P) (N01750)
  Macrophage EPO signaling (N01751)
  Exposure of phosphatidylserine to the outer leaflet (N01753)
  Activation of XKR8 (N01754)
  Activation of CRK-DOCK-Rac1 pathway (N01761)
  MERTK-mediated recognition and engulfment (N01762)
  MEGF10-mediated recognition and engulfment (N01763)
  Calreticulin-LRP1 mediated recognition and engulfment (N01764)
  Induction of the PTGS2 (N01772)
  PTGS2-PGE2-TGFB1 pathway (N01773)
  ERK-DUSP4 negative feedback pathway (N01774)
  Inactivation of CaMKII by inducing SERCA2 (N01775)
  CaMK2-p38-MK2-ALOX5 pathway (N01776)
  Efferocytosis-induced NAD production (N01777)
  Production of IL10 via the Sirtuin1 signaling cascade (N01778)
  Continual efferocytosis enhanced by the AC-derived arginine and ornithine (N01779)
  Hydrolyzing AC-derived cholesterol esters in the lysosome (N01780)
  Activation of LXRs by oxysterols (N01781)
  Glucose uptake and lactate release induced by efferocytosis (N01784)
  Don't eat me signal (CD47) (N01785)
  Don't eat me signal (CD24) (N01786)

Related pathways
  Glycolysis / Gluconeogenesis (map00010)
  Autophagy - animal (map04140)
  Phagocytosis (map04145)

References
  Doran AC et al. Efferocytosis in health and disease. Nat Rev Immunol 20:254-267 (2020) doi:10.1038/s41577-019-0240-6
  Zhang J et al. Mechanisms of efferocytosis in determining inflammation resolution: Therapeutic potential and the association with cardiovascular disease. Br J Pharmacol 179:5151-5171 (2022) doi:10.1111/bph.15939
  Kawano M and Nagata S. Efferocytosis and autoimmune disease. Int Immunol 30:551-558 (2018) doi:10.1093/intimm/dxy055
  Mehrotra P and Ravichandran KS. Drugging the efferocytosis process: concepts and opportunities. Nat Rev Drug Discov 21:601-620 (2022) doi:10.1038/s41573-022-00470-y
  Park SY and Kim IS. Engulfment signals and the phagocytic machinery for apoptotic cell clearance. Exp Mol Med 49:e331 (2017) doi:10.1038/emm.2017.52
  Kojima Y et al. The Role of Efferocytosis in Atherosclerosis. Circulation 135:476-489 (2017) doi:10.1161/CIRCULATIONAHA.116.025684
  PubMed ids linked to this entry: 28137963, 28496201, 30165442, 35650427, 36028471, 31822793
